A drug

[Properties]
Formula: C45H56F2N6O8S2
Exact mass: 910.3569
Mol weight: 911.09

[Efficacy]
Antiviral, Protease inhibitor

[Targets]
HCV NS3/4A protease

[Pathways of the targets]
Viral genome structure (ko03230)
Viral replication (ko03240)
Hepatitis C (ko05160)

[Class]
Antiviral
DG03198  Anti-HCV agent
DG02001  HCV NS3/4A protease inhibitor

The drug described above: Deldeprevir (USAN/INN)
KEGG drug D10393
Also called: Neceprevir

[Classification]
Drug groups > Antiviral > DG03198  Anti-HCV agent > DG02001  HCV NS3/4A protease inhibitor > DG01816  Deldeprevir
Antimicrobials > Antivirals > Polyprotein cleavage inhibitor > HCV NS3/4A inhibitor

[Comment]
Treatment of Hepatitis C
Chemical structure group: DG01816

[Cross-references]
CAS: 1229626-28-1
PubChem: 172232486
